Participants:
- NAD(+) [NAD(1−)] (inside): CHEBI:57540; formula C21H26N7O14P2, charge -1; SMILES NC(=O)c1ccc[n+]([C@@H]2O[C@H](COP(=O)([O-])OP(=O)([O-])OC[C@H]3O[C@@H](n4cnc5c(N)ncnc54)[C@H](O)[C@@H]3O)[C@@H](O)[C@H]2O)c1
- CoA [coenzyme A(4−)] (outside): CHEBI:57287; formula C21H32N7O16P3S, charge -4; SMILES CC(C)(COP(=O)([O-])OP(=O)([O-])OC[C@H]1O[C@@H](n2cnc3c(N)ncnc32)[C@H](O)[C@@H]1OP(=O)([O-])[O-])[C@@H](O)C(=O)NCCC(=O)NCCS
- NAD(+) [NAD(1−)] (outside): CHEBI:57540; formula C21H26N7O14P2, charge -1; SMILES NC(=O)c1ccc[n+]([C@@H]2O[C@H](COP(=O)([O-])OP(=O)([O-])OC[C@H]3O[C@@H](n4cnc5c(N)ncnc54)[C@H](O)[C@@H]3O)[C@@H](O)[C@H]2O)c1
- CoA [coenzyme A(4−)] (inside): CHEBI:57287; formula C21H32N7O16P3S, charge -4; SMILES CC(C)(COP(=O)([O-])OP(=O)([O-])OC[C@H]1O[C@@H](n2cnc3c(N)ncnc32)[C@H](O)[C@@H]1OP(=O)([O-])[O-])[C@@H](O)C(=O)NCCC(=O)NCCS
Reaction SMILES (left to right): NC(=O)C1=CC=C[N+]([C@@H]2O[C@H](COP(=O)([O-])OP(=O)([O-])OC[C@H]3O[C@@H](N4C=NC5=C4N=CN=C5N)[C@H](O)[C@@H]3O)[C@@H](O)[C@H]2O)=C1.CC(C)(COP(=O)([O-])OP(=O)([O-])OC[C@H]1O[C@@H](N2C=NC3=C2N=CN=C3N)[C@H](O)[C@@H]1OP(=O)([O-])[O-])[C@@H](O)C(=O)NCCC(=O)NCCS>>NC(=O)C1=CC=C[N+]([C@@H]2O[C@H](COP(=O)([O-])OP(=O)([O-])OC[C@H]3O[C@@H](N4C=NC5=C4N=CN=C5N)[C@H](O)[C@@H]3O)[C@@H](O)[C@H]2O)=C1.CC(C)(COP(=O)([O-])OP(=O)([O-])OC[C@H]1O[C@@H](N2C=NC3=C2N=CN=C3N)[C@H](O)[C@@H]1OP(=O)([O-])[O-])[C@@H](O)C(=O)NCCC(=O)NCCS
Status: approved, transport across a membrane, chemically balanced.

Enzymes curated in Swiss-Prot (2 proteins, 2 organisms):
- Homo sapiens (Human): SLC25A17, Peroxisomal membrane protein PMP34 (O43808; experimental; PMID:22185573)
- Mus musculus (Mouse): Slc25a17, Peroxisomal membrane protein PMP34 (O70579; by similarity)

Literature: PMID:22185573

These participants make up RHEA:73167: NAD(+)(in) + CoA(out) = NAD(+)(out) + CoA(in)
Comment: According to PMID:22185573, it is not clear if the antiporter activity is affected by the membrane potential or by the proton electrochemical gradient.
